Organism: Aquifex aeolicus (strain VF5)

Member: 3-deoxy-D-manno-octulosonic acid transferase, gene kdtA (aq_326), UniProt O66663, EC 2.4.99.12
  lipid IVA (E. coli) + CMP-3-deoxy-beta-D-manno-octulosonate = alpha-Kdo-(2->6)-lipid IVA (E. coli) + CMP + H(+) [RHEA:28066] PMID:19546212, PMID:22474366
  Location: Cell inner membrane; Peripheral membrane protein; Cytoplasmic side
  Function: Involved in lipopolysaccharide (LPS) biosynthesis. Catalyzes the transfer of a single 3-deoxy-D-manno-octulosonate (Kdo) residue from CMP-Kdo to lipid IV(A), the tetraacyldisaccharide-1,4'-bisphosphate precursor of lipid A. Is strictly monofunctional, i.e. is capable of adding only a single Kdo residue to the acceptor lipid.

Pathway: LPS core biosynthesis (bacterial outer membrane biogenesis) in Aquifex aeolicus (strain VF5).
